# PLP8, PATATIN-like protein 8 (Arabidopsis thaliana)

Lipid-related gene in the LIPID MAPS Proteome Database (LMP010737). Gene ID 829102. UniProt Q8H133.

Synonyms: F27B13.40; F27B13_40; PATATIN-like protein 8; PLA IVD; PLP8
Alternate names: PATATIN-like protein 8
EC Number: 3.1.1.-
Function: Possesses non-specific lipolytic acyl hydrolase (LAH) activity. Hydrolyzes phospholipids as well as galactolipids. May play a role in disease resistance (By similarity). {ECO:0000250}.
Similarity: Belongs to the patatin family. {ECO:0000305}.
Similarity: Contains 1 patatin domain. {ECO:0000305}.
Tissue Specificity: Specifically expressed in roots. {ECO:0000269 PubMed:21447788}.
GO function: hydrolase activity (IEA)
GO process: defense response (IEA); lipid catabolic process (IEA)
Domains: Acyl transferase/acyl hydrolase/lysophospholipase; Patatin/Phospholipase A2-related